taurochenodeoxycholate 3-sulfate (cpd39231) in ModelSEED biochemistry

formula C26H43NO9S2, charge -2; SMILES C[C@H](CCC(=O)NCCS(=O)(=O)[O-])[C@H]1CC[C@H]2[C@@H]3[C@H](O)C[C@@H]4C[C@H](OS(=O)(=O)[O-])CC[C@]4(C)[C@H]3CC[C@]12C; InChIKey GLVWZDCWCRWVFM-BJLOMENOSA-L

ChEBI 166912

Formed in:
- H2O [inside] + ATP [inside] + taurochenodeoxycholate 3-sulfate [inside] => ADP [inside] + Phosphate [inside] + H+ [inside] + taurochenodeoxycholate 3-sulfate [outside] (rxn56039)